Timeless (MGI:MGI:1321393)
Organism: Mus musculus
Type: Gene Ontology causal activity model

Annotated activities:
- Timeless has identical protein binding; input Timeless [physical interaction: PMID 12875843]
- Timeless acts causally upstream of or within branching morphogenesis of an epithelial tube [mutant phenotype: PMID 12950082]
- Timeless acts causally upstream of or within embryo development (results in development of embryo) [mutant phenotype: PMID 10903565]
- Timeless acts causally upstream of or within lung development (results in development of lung) [mutant phenotype: PMID 12950082]
- Timeless acts causally upstream of or within branching involved in ureteric bud morphogenesis [sequence orthology: GO_REF:0000008]
- Timeless acts causally upstream of or within negative regulation of transcription by RNA polymerase II [author statement supported by traceable reference: PMID 9988221]
- Timeless has protein binding; input Per1 [physical interaction: PMID 10231394]
- Timeless has protein binding; input Tipin [physical interaction: PMID 12875843]
Other statements:
- Timeless (located in nucleus (part of lung; part of epithelial cell of lung)) [direct assay: PMID 12950082]
- Timeless (located in nucleus (part of lung; part of mesenchymal stem cell)) [direct assay: PMID 12950082]
- Timeless (located in nucleus) [direct assay: PMID 12875843]